Olfr1036 (MGI:MGI:3030870)
Organism: Mus musculus
Type: Gene Ontology causal activity model

Annotated activities:
- Or5m9b acts causally upstream of or within G protein-coupled receptor signaling pathway [sequence alignment: PMID 14611657]
- Or5m9b acts causally upstream of or within sensory perception of smell [sequence alignment: PMID 14611657]
- Or5m9b has olfactory receptor activity [sequence alignment: PMID 14611657]
Other statements:
- Or5m9b (located in membrane) [sequence alignment: PMID 14611657]